ModelSEED biochemistry: EC 3.5.1 (part 3 of 3)

367 reactions.

rxn00481 | L-Tryptophanamide amidohydrolase | H2O + L-Tryptophanamide <=> NH3 + L-Tryptophan | EC 3.5.1.57; KEGG R00682; MetaCyc TRYPTOPHANAMIDASE-RXN; Rhea 11012, 11013, 11014, 11015; also called L-tryptophan aminopeptidase; tryptophan aminopeptidase; tryptophanamidase
rxn01853 | N-Benzyloxycarbonylglycine urethanehydrolase | H2O + H+ + N-CBZ-glycine => CO2 + Glycine + Phenylcarbinol | EC 3.5.1.58; KEGG R02551; MetaCyc N-BENZYLOXYCARBONYLGLYCINE-HYDROLASE-RXN; Rhea 20900, 20901, 20902, 20903; also called N-benzyloxycarbonylglycine hydrolase; Nalpha-benzyloxycarbonyl amino acid urethane hydrolase; Nalpha-benzyloxycarbonyl amino acid urethane hydrolase I; Nalpha-carbobenzoxyamino acid amidohydrolase
rxn01140 | N-Carbamoylsarcosine amidohydrolase | H2O + 2 H+ + N-Carbamoylsarcosine => CO2 + NH3 + Sarcosine | EC 3.5.1.59; KEGG R01563; MetaCyc N-CARBAMOYLSARCOSINE-AMIDASE-RXN; Rhea 20057, 20058, 20059, 20060; also called N-carbamoylsarcosine amidase; carbamoylsarcosine amidase
rxn06084 | N-(Long-chain-acyl)ethanolamine amidohydrolase | H2O + N-(Long-chain-acyl)ethanolamine <=> Aminoethanol + Long-chain carboxylate | EC 3.5.1.60; KEGG R02041; not balanced as written (MI:C:2/H:5|CI:1)
rxn18164 | N-acylethanolamine amidohydrolase | H2O + CPD-571 <=> Aminoethanol + Long-Chain-Carboxylates | EC 3.5.1.60; MetaCyc 3.5.1.60-RXN; also called N-(long-chain-acyl)ethanolamine amidohydrolase; N-(long-chain-acyl)ethanolamine deacylase; acylethanolamine amidase; not balanced as written (MI:C:-12/H:-23|CI:1)
rxn42216 | unnamed reaction | H2O + CPD-571 <=> Aminoethanol + Long-Chain-Fatty-Acids | EC 3.5.1.60; MetaCyc 3.5.1.60-RXN
rxn03022 | L-Mimosine amidohydrolase | H2O + L-Mimosine <=> L-Serine + 3-Hydroxy-4H-pyrid-4-one | EC 3.5.1.61; KEGG R04350; MetaCyc MIMOSINASE-RXN; also called Mimosine amidohydrolase; mimosinase; mimosine amidohydrolase
rxn39457 | L-Mimosine amidohydrolase | H2O + L-Mimosine <=> L-Serine + 3,4-Dihydroxypyridine | EC 3.5.1.61; dG'0 -1.0 +/- 0.5 kcal/mol (eQuilibrator); KEGG R04350; MetaCyc MIMOSINASE-RXN
rxn00857 | N-Acetylputrescine acetylhydrolase | H2O + N-Acetylputrescine <=> Acetate + Putrescine | EC 3.5.1.62; dG'0 -2.3 +/- 0.5 kcal/mol (eQuilibrator); KEGG R01156; MetaCyc ACETYLPUTRESCINE-DEACETYLASE-RXN; Rhea 23412, 23413, 23414, 23415; also called acetylputrescine deacetylase
rxn32416 | N-Acetylputrescine acetylhydrolase | Acetate + Putrescine <=> H2O + N-Acetylputrescine | EC 3.5.1.62; dG'0 2.3 +/- 0.5 kcal/mol (eQuilibrator); KEGG R01156; MetaCyc ACETYLPUTRESCINE-DEACETYLASE-RXN; Rhea 23412, 23413, 23414, 23415; also called acetylputrescine deacetylase; obsolete duplicate of rxn00857, rxn32417, rxn32419
rxn32417 | N-Acetylputrescine acetylhydrolase | Acetate + Putrescine <=> H2O + N-Acetylputrescine | EC 3.5.1.62; dG'0 2.3 +/- 0.5 kcal/mol (eQuilibrator); KEGG R01156; MetaCyc ACETYLPUTRESCINE-DEACETYLASE-RXN; Rhea 23412, 23413, 23414, 23415; also called acetylputrescine deacetylase; obsolete duplicate of rxn00857, rxn32416, rxn32419
rxn32419 | N-Acetylputrescine acetylhydrolase | Acetate + Putrescine <=> H2O + N-Acetylputrescine | EC 3.5.1.62; dG'0 2.3 +/- 0.5 kcal/mol (eQuilibrator); KEGG R01156; MetaCyc ACETYLPUTRESCINE-DEACETYLASE-RXN; Rhea 23412, 23413, 23414, 23415; also called acetylputrescine deacetylase; obsolete duplicate of rxn00857, rxn32416, rxn32417
rxn01460 | 4-acetamidobutanoate amidohydrolase | H2O + 4-Acetamidobutanoate => Acetate + GABA | EC 3.5.1.63; dG'0 -4.5 +/- 0.6 kcal/mol (eQuilibrator); KEGG R01987; MetaCyc RXN-36; BiGG AABTN; Rhea 15897, 15898, 15899, 15900; also called 4-acetamidobutyrate deacetylase
rxn33415 | 4-acetamidobutanoate amidohydrolase | H2O + 4-Acetamidobutanoate => Acetate + GABA | EC 3.5.1.63; dG'0 -4.5 +/- 0.6 kcal/mol (eQuilibrator); KEGG R01987; MetaCyc RXN-36; BiGG AABTN; Rhea 15897, 15898, 15899, 15900; also called 4-acetamidobutyrate deacetylase; obsolete duplicate of rxn01460, rxn33417
rxn33417 | 4-acetamidobutanoate amidohydrolase | H2O + 4-Acetamidobutanoate => Acetate + GABA | EC 3.5.1.63; dG'0 -4.5 +/- 0.6 kcal/mol (eQuilibrator); KEGG R01987; MetaCyc RXN-36; BiGG AABTN; Rhea 15897, 15898, 15899, 15900; also called 4-acetamidobutyrate deacetylase; obsolete duplicate of rxn01460, rxn33415
rxn01854 | N(alpha)-Benzyloxycarbonyl-L-leucine urethanehydrolase | H2O + H+ + N(alpha)-Benzyloxycarbonyl-L-leucine => CO2 + L-Leucine + Phenylcarbinol | EC 3.5.1.64; KEGG R02552; MetaCyc 3.5.1.64-RXN; Rhea 18901, 18902, 18903, 18904; also called Nalpha-benzyloxycarbonyl amino acid urethane hydrolase IV; Nalpha-benzyloxycarbonyl-L-leucine urethanehydrolase; Nalpha-benzyloxycarbonylleucine hydrolase; alpha-N-benzyloxycarbonyl-L-leucine urethanehydrolase
rxn02097 | N5-Ethyl-L-glutamine amidohydrolase | H2O + L-Theanine <=> L-Glutamate + Ethylamine | EC 3.5.1.65; dG'0 -2.6 +/- 0.6 kcal/mol (eQuilibrator); KEGG R02930; MetaCyc THEANINE-HYDROLASE-RXN; Rhea 18013, 18014, 18015, 18016; also called 5-N-ethyl-L-glutamine amidohydrolase; L-theanine amidohydrolase; theanine hydrolase
rxn03048 | 2-(Hydroxymethyl)-3-(acetamidomethylene)succinate amidohydrolase | 2 H2O + H+ + 2-(Acetamidomethylene)-3-(hydroxymethyl)succinate => CO2 + NH3 + Acetate + 2-(Hydroxymethyl)-4-oxobutanoate | EC 3.5.1.66; KEGG R04397; MetaCyc 3.5.1.66-RXN; also called 2-(hydroxymethyl)-3-(acetamidomethylene)succinate amidohydrolase (deaminating, decarboxylating); 2-(hydroxymethyl)-3-(acetamidomethylene)succinate hydrolase; alpha-hydroxymethyl-alpha'-(N-acetylaminomethylene)succinic acid hydrolase; compound B hydrolase
rxn01957 | 4-Methylene-L-glutamine amidohydrolase | H2O + 4-Methylene-L-glutamine => NH3 + 4-Methylene-L-glutamate | EC 3.5.1.67; dG'0 -3.3 +/- 0.6 kcal/mol (eQuilibrator); KEGG R02712; MetaCyc 4-METHYLENEGLUTAMINASE-RXN; Rhea 14741, 14742, 14743, 14744; also called 4-methyleneglutaminase; 4-methyleneglutamine amidohydrolase; 4-methyleneglutamine deamidase
rxn00375 | N-Formyl-L-glutamate amidohydrolase | H2O + N-Formyl-L-glutamate => L-Glutamate + Formate | EC 3.5.1.68; KEGG R00525; BiGG NFORGLUAH; Rhea 12476, 12477, 12478, 12479
rxn20235 | beta-citryl-L-glutamate hydrolase | H2O + N-formyl-L-glutamate => L-Glutamate + Formate | EC 3.5.1.68; MetaCyc N-FORMYLGLUTAMATE-DEFORMYLASE-RXN; also called N-formyl-L-glutamate amidohydrolase; N-formylglutamate deformylase; N-formylglutamate hydrolase; beta-citryl-L-glutamate amidase
rxn18165 | glycosphingolipid ceramide deacylase | H2O + H+ + Glycosphingolipids <=> Fatty-Acids + Lyso-Glycosphingolipids | EC 3.5.1.69; MetaCyc 3.5.1.69-RXN; also called glycosphingolipid amidohydrolase; glycosphingolipid deacylase
rxn43112 | unnamed reaction | H2O + Glycosphingolipids <=> Fatty-Acids | EC 3.5.1.69; MetaCyc 3.5.1.69-RXN; not balanced as written (MI:C:-3/H:-7/N:-1/O:-2/R:-2)
rxn18166 | aculeacin-A deacylase | H2O + Aculeacin A <=> Palmitate + Cyclo-Hexa-Peptides | EC 3.5.1.70; MetaCyc 3.5.1.70-RXN; also called aculeacin A acylase; aculeacin-A amidohydrolase; not balanced as written (CPDFORMERROR)
rxn02555 | N-Feruloylglycine amidohydrolase | H2O + N-Feruloylglycine <=> Glycine + Ferulate | EC 3.5.1.71; dG'0 -2.5 +/- 0.6 kcal/mol (eQuilibrator); KEGG R03579; MetaCyc N-FERULOYLGLYCINE-DEACYLASE-RXN; Rhea 10484, 10485, 10486, 10487; also called N-feruloylglycine deacylase; N-feruloylglycine hydrolase
rxn02876 | N-Benzoyl-D-arginine-4-nitroanilide amidohydrolase | H2O + Bz-Arg-p-nitroanilide <=> H+ + p-Nitroaniline + N-Benzoyl-D-arginine | EC 3.5.1.72; KEGG R04113; Rhea 14421, 14422, 14423, 14424
rxn18167 | D-BAPA-ase | H2O + Bz-Arg-p-nitroanilide <=> H+ + p-Nitroaniline + N-benzoyl-D-arginine | EC 3.5.1.72; MetaCyc 3.5.1.72-RXN; also called D-benzoylarginine-4-nitroanilide amidase; N-benzoyl-D-arginine-4-nitroanilide amidohydrolase; benzoyl-D-arginine arylamidase
rxn01408 | L-Carnitinamide amidohydrolase | H2O + L-Carnitinamide <=> NH3 + Carnitine | EC 3.5.1.73; dG'0 -3.9 +/- 0.7 kcal/mol (eQuilibrator); KEGG R01922; MetaCyc CARNITINAMIDASE-RXN; Rhea 17537, 17538, 17539, 17540; also called L-carnitinamidase; L-carnitine amidase; carnitinamidase; carnitine amidase
rxn01698 | Urethane amidohydrolase (decarboxylating) | H2O + H+ + Urethane => CO2 + NH3 + Ethanol | EC 3.5.1.75; KEGG R02359; MetaCyc URETHANASE-RXN; Rhea 21372, 21373, 21374, 21375; also called urethanase; urethane hydrolase
rxn03232 | N- Acetylarylalkylamine amidohydrolase | H2O + N-Acetylaralkylamine <=> Acetate + Aralkylamine | EC 3.5.1.76; KEGG R04727; Rhea 10352, 10353, 10354, 10355
rxn18168 | aralkyl acylamidase | H2O + N-Acetylarylalkylamines <=> Acetate + Arylalkylamines | EC 3.5.1.76; MetaCyc 3.5.1.76-RXN; also called N-acetylarylalkylamine amidohydrolase; arylalkyl acylamidase
rxn06123 | N -Carbamoyl-D-amino acid amidohydrolase | H2O + 2 H+ + N-Carbamoyl-D-amino acid <=> CO2 + NH3 + D-Amino acid | EC 3.5.1.77; KEGG R02190; Rhea 11000, 11001, 11002, 11003
rxn18169 | N-carbamoyl-D-amino-acid hydrolase | H2O + 2 H+ + N-Carbamoyl-D-Amino-Acids <=> CO2 + NH3 + D-Amino-Acids | EC 3.5.1.77; MetaCyc 3.5.1.77-RXN; also called D-N-carbamoylase; N-carbamoyl-D-amino acid hydrolase; N-carbamoyl-D-amino-acid amidohydrolase; N-carbamoylase (ambiguous)
rxn03503 | Phthalyl-amide amidohydrolase | H2O + Phthalylamide <=> Phthalate + Substituted amine | EC 3.5.1.79; KEGG R05167
rxn18170 | O-phthalyl amidase | H2O + A-PHTHALYLAMIDE <=> Phthalate + Substituted amine | EC 3.5.1.79; MetaCyc 3.5.1.79-RXN; also called phthalyl amidase; phthalyl-amide amidohydrolase
rxn06125 | N-Acyl-D-amino acid amidohydrolase | H2O + N-Acyl-D-amino acid <=> Acid + D-Amino acid | EC 3.5.1.81; KEGG R02192; not balanced as written (CPDFORMERROR)
rxn18171 | N-acyl-D-amino-acid deacylase | H2O + H+ + N-ACYL-D-AMINO-ACID <=> Acids + D-Amino-Acids | EC 3.5.1.81; MetaCyc 3.5.1.81-RXN; also called D-aminoacylase; N-acyl-D-amino acid amidohydrolase
rxn48282 | unnamed reaction | H2O + H+ + N-ACYL-D-AMINO-ACID <=> Carboxylates + D-Amino-Acids | EC 3.5.1.81; MetaCyc 3.5.1.81-RXN
rxn01155 | N-Acyl-D-glutamate amidohydrolase | H2O + H+ + N-Acyl-D-glutamate <=> Carboxylic acid + D-Glutamate | EC 3.5.1.82; KEGG R01581
rxn18172 | N-acyl-D-glutamate deacylase | H2O + H+ + N-Acyl-D-glutamate <=> D-Glutamate + Carboxylates | EC 3.5.1.82; MetaCyc 3.5.1.82-RXN; also called N-acyl-D-glutamate amidohydrolase
rxn01569 | N-Acyl-D-aspartate amidohydrolase | H2O + H+ + N-Acyl-D-aspartate <=> Carboxylic acid + D-Aspartate | EC 3.5.1.83; KEGG R02182
rxn18173 | N-acyl-D-aspartate amidohydrolase | H2O + H+ + N-ACYL-D-ASPARTATE <=> D-Aspartate + Carboxylates | EC 3.5.1.83; MetaCyc 3.5.1.83-RXN; also called N-acyl-D-aspartate deacylase
rxn03848 | Biuret amidohydrolase | H2O + H+ + Biuret => CO2 + NH3 + Urea | EC 3.5.1.84; KEGG R05562
rxn03849 | biuret amidohydrolase | NH3 + Allophanate => H2O + Biuret | EC 3.5.1.84; KEGG R05563; MetaCyc RXN-8930; Rhea 17525, 17526, 17527, 17528
rxn05053 | (S)-N-acetylphenylethylamine:H2O hydrolase | H2O + N-Acetylphenylethylamine <=> Acetate + Phenethylamine | EC 3.5.1.85; dG'0 -1.9 +/- 0.5 kcal/mol (eQuilibrator); KEGG R07301; MetaCyc 3.5.1.85-RXN; Rhea 23952, 23953, 23954, 23955; also called (S)-N-acetyl-1-phenylethylamine amidohydrolase; (S)-N-acetyl-1-phenylethylamine hydrolase
rxn04033 | mandelamide hydrolase | H2O + (R)-Mandelamide => NH3 + (R)-Mandelate | EC 3.5.1.86; dG'0 -4.6 +/- 0.6 kcal/mol (eQuilibrator); KEGG R05783; MetaCyc 3.5.1.86-RXN; Rhea 22876, 22877, 22878, 22879; also called Pseudomonas mandelamide hydrolase; mandelamide amidase
rxn00188 | N-carbamyl-L-glutamate amidohydrolase | H2O + 2 H+ + N-Carbamyl-L-glutamate => CO2 + NH3 + L-Glutamate | EC 3.5.1.87; KEGG R00254
rxn06968 | N-carbamoyl-L-amino acid amidohydrolase | H2O + 2 H+ + N-Carbamoyl-L-amino acid <=> CO2 + NH3 + L-Amino acid | EC 3.5.1.87; KEGG R05782
rxn18174 | N-carbamoyl-L-amino-acid hydrolase | H2O + 2 H+ + N-Carbamoyl-L-Amino-Acids <=> CO2 + NH3 + L-2-AMINO-ACID | EC 3.5.1.87; MetaCyc 3.5.1.87-RXN; also called L-N-carbamoylase; N-carbamoyl-L-amino acid amidohydrolase; N-carbamoyl-L-amino-acid amidohydrolase; N-carbamoylase (ambiguous)
rxn45460 | unnamed reaction | H2O + 2 H+ + N-Carbamoyl-L-Amino-Acids <=> CO2 + NH3 + L-Amino-Acids | EC 3.5.1.87; MetaCyc 3.5.1.87-RXN
rxn06947 | Formyl-L-methionyl peptide amidohydrolase | H2O + Formyl-L-methionyl peptide <=> Formate + Methionyl peptide | EC 3.5.1.88, EC-3.5.1.88; KEGG R05635; MetaCyc 3.5.1.88-RXN; also called 3.5.1.88-RXN.d; PDF; Peptide deformylase; Polypeptide deformylase
rxn27562 | 3.5.1.88-RXN.d | H2O + Formyl-L-methionyl peptide <=> Formate + Methionyl peptide | EC 3.5.1.88, EC-3.5.1.88; KEGG R05635; MetaCyc 3.5.1.88-RXN; also called Formyl-L-methionyl peptide amidohydrolase; PDF; Peptide deformylase; Polypeptide deformylase; obsolete duplicate of rxn06947, rxn27563
rxn27563 | Polypeptide deformylase | H2O + Formyl-L-methionyl peptide <=> Formate + Methionyl peptide | EC 3.5.1.88, EC-3.5.1.88; KEGG R05635; MetaCyc 3.5.1.88-RXN; also called 3.5.1.88-RXN.d; Formyl-L-methionyl peptide amidohydrolase; PDF; Peptide deformylase; obsolete duplicate of rxn06947, rxn27562
rxn48573 | Formyl-L-methionyl peptide amidohydrolase | H2O + FORMYL-L-METHIONYL-PEPTIDE <=> Formate + L-methionyl--Membrane-Protein | EC 3.5.1.88, EC-3.5.1.88; KEGG R05635; MetaCyc 3.5.1.88-RXN; also called 3.5.1.88-RXN.d; PDF; Peptide deformylase; Polypeptide deformylase
rxn06392 | N-Acetyl-D-glucosaminylphosphatidylinositol acetyhydrolase | H2O + N-Acetyl-D-glucosaminylphosphatidylinositol <=> Acetate + D-Glucosaminylphosphatidylinositol | EC 3.5.1.89; KEGG R03482
rxn17777 | N-acetylglucosaminylphosphatidylinositol deacetylase | H2O + CPD-452 <=> Acetate + D-Glucosaminylphosphatidylinositol | EC 3.5.1.89; MetaCyc 3.1.1.69-RXN; also called 6-(N-acetyl-alpha-D-glucosaminyl)-1-phosphatidyl-1D-myo-inositol acetylhydrolase; GlcNAc-PI de-N-acetylase; GlcNAc-PI deacetylase; N-acetyl-D-glucosaminylphosphatidylinositol acetylhydrolase
rxn03541 | adenosylcobinamide amidohydrolase | 1-Aminopropan-2-ol + Adenosylcobyric acid <=> H2O + Adenosyl cobinamide | EC 3.5.1.90; KEGG R05226; BiGG ADCOBASr; Rhea 23504, 23505, 23506, 23507
rxn20710 | CbiZ | H2O + Adenosyl cobinamide <=> Adenosylcobyric acid + 1-Aminopropan-2-ol | EC 3.5.1.90; MetaCyc R346-RXN; BiGG ADCOBAS, ADOCBIAH; also called Adenosyl cobinamide amidohydrolase; AdoCbi amidohydrolase; adenosylcobinamide amidohydrolase; adenosylcobinamide hydrolase
rxn05055 | N-benzylformamide amidohydrolase | H2O + N-Benzylformamide => Formate + Benzylamine | EC 3.5.1.91; KEGG R07303; MetaCyc 3.5.1.91-RXN; Rhea 12096, 12097, 12098, 12099; also called N-substituted formamide deformylase; NfdA
rxn02130 | (R)-pantetheine amidohydrolase | H2O + Pantetheine <=> PAN + Cysteamine | EC 3.5.1.92; KEGG R02973; MetaCyc 3.5.1.92-RXN; BiGG PNTEH; Rhea 13445, 13446, 13447, 13448; also called Hydrolase Class ( RXN R02973); pantetheinase; pantetheine hydrolase; vanin
rxn05112 | (7R)-7-(4-carboxybutanamido)cephalosporanate amidohydrolase | H2O + 7-Glutarylaminocephalosporanate <=> H+ + Glutarate + 7-ACA | EC 3.5.1.93; dG'0 0.7 +/- 0.4 kcal/mol (eQuilibrator); KEGG R07402; MetaCyc 3.5.1.93-RXN; Rhea 23508, 23509, 23510, 23511; also called 7beta-(4-carboxybutanamido)cephalosporanic acid acylase; CA; GA; GCA
rxn05128 | 4-(Glutamylamino)butanoate amidohydrolase | H2O + gamma-Glutamyl-GABA => L-Glutamate + GABA | EC 3.5.1.94; KEGG R07419; MetaCyc RXN0-3942; BiGG GGGABAH, GGLUGABH; Rhea 19737, 19738, 19739, 19740; also called 4-(L-gamma-glutamylamino)butanoate amidohydrolase; 4-(gamma-glutamylamino)butanoate amidohydrolase; PuuD; YcjL
rxn07445 | 3-oxo-3-ureidopropanoate amidohydrolase (urea- and malonate-forming) | H2O + Malonuric acid => H+ + Urea + Malonate | EC 3.5.1.95; KEGG R07629; MetaCyc 3.5.1.95-RXN; Rhea 17361, 17362, 17363, 17364; also called N-malonylurea hydrolase; ureidomalonase
rxn00291 | N-succinyl-L-glutamate amidohydrolase | H2O + N-Succinyl-L-glutamate <=> L-Glutamate + Succinate | EC 3.5.1.96; KEGG R00411; MetaCyc SUCCGLUDESUCC-RXN; BiGG SGDS; Rhea 15169, 15170, 15171, 15172; also called AstE; N2-succinylglutamate desuccinylase; Succinylglutamate desuccinylase; succinylglutamate desuccinylase
rxn32708 | N-succinyl-L-glutamate amidohydrolase | H2O + N-Succinyl-L-glutamate <=> L-Glutamate + Succinate | EC 3.5.1.96; KEGG R00411; MetaCyc SUCCGLUDESUCC-RXN; BiGG SGDS; Rhea 15169, 15170, 15171, 15172; also called AstE; N2-succinylglutamate desuccinylase; Succinylglutamate desuccinylase; succinylglutamate desuccinylase; obsolete duplicate of rxn00291
rxn13797 | Acyl-homoserine-lactone acylase | H2O + N-(3-oxo-dodecanoyl)-L-homoserine lactone <=> H+ + 3-Oxododecanoate + homoserine lactone | EC 3.5.1.97; MetaCyc RXN-10042; not balanced as written (CPDFORMERROR)
rxn13813 | Acyl-homoserine-lactone acylase | H2O + N-Butyryl-L-homoserine lactone <=> H+ + Butyrate + homoserine lactone | EC 3.5.1.97; MetaCyc RXN-10043; not balanced as written (CPDFORMERROR)
rxn16489 | N-acyl-L-homoserine-lactone amidohydrolase | H2O + H+ + N-Acyl-L-homoserine lactone <=> Carboxylic acid + L-Homoserine lactone | EC 3.5.1.97; KEGG R09646
rxn18175 | acyl-homoserine-lactone acylase | H2O + H+ + Acyl-homoserine-lactones <=> 2-Aminobutan-4-olide + Carboxylates | EC 3.5.1.97; MetaCyc 3.5.1.97-RXN; also called AHL-acylase; AiiD; N-acyl-L-homoserine-lactone amidohydrolase; N-acyl-homoserine lactone acylase
rxn18176 | Acyl-homoserine-lactone acylase | H2O + AI-1 (Vibrio harveyi) <=> (R)-3-Hydroxybutanoate + 2-Aminobutan-4-olide | EC 3.5.1.97; dG'0 -4.4 +/- 0.8 kcal/mol (eQuilibrator); MetaCyc RXN-10041
rxn18177 | Acyl-homoserine-lactone acylase | H2O + AI-1-2 (Vibrio fischeri) <=> 2-Aminobutan-4-olide + octanoate | EC 3.5.1.97; dG'0 -1.7 +/- 0.5 kcal/mol (eQuilibrator); MetaCyc RXN-10045
rxn20825 | Acyl-homoserine-lactone acylase | H2O + N-(3-Oxohexanoyl)homoserine lactone <=> 3-Oxohexanoate + 2-Aminobutan-4-olide | EC 3.5.1.97; dG'0 -1.7 +/- 0.5 kcal/mol (eQuilibrator); MetaCyc RXN-10044
rxn20826 | Acyl-homoserine-lactone acylase | H2O + OOHL <=> 2-Aminobutan-4-olide + 3-oxooctanoate | EC 3.5.1.97; dG'0 -1.7 +/- 0.5 kcal/mol (eQuilibrator); MetaCyc RXN-10046
rxn41802 | Acyl-homoserine-lactone acylase | H2O + N-(3-Oxohexanoyl)homoserine lactone <=> 3-Oxohexanoate + L-Homoserine lactone | EC 3.5.1.97; dG'0 -1.7 +/- 0.5 kcal/mol (eQuilibrator); MetaCyc RXN-10044
rxn18178 | histone deacetylase | Acetylated-histones <=> N6-acetyl-L-lysine + Deacetylated-histones | EC 3.5.1.98; MetaCyc 3.5.1.98-RXN; also called HDAC; histone amidohydrolase; not balanced as written (CPDFORMERROR)
rxn41256 | unnamed reaction | H2O + Tubulin-acetyl-L-lysine <=> Acetate + BCCP-monomers | EC 3.5.1.98; MetaCyc 3.5.1.98-RXN, RXN-22631
rxn16378 | fatty acylamide amidohydrolase | H2O + Anandamide <=> Aminoethanol + Arachidonate | EC 3.5.1.99; dG'0 3.0 +/- 0.6 kcal/mol (openTECR); KEGG R09536; MetaCyc RXN6666-2; Rhea 26136, 26137, 26138, 26139; also called FAAH; anandamide amidohydrolase; fatty acid amide hydrolase; oleamide hydrolase
rxn16379 | fatty acylamide amidohydrolase | H2O + Oleamide => NH3 + Oleate | EC 3.5.1.99; dG'0 -3.1 +/- 1.5 kcal/mol (dGPredictor); KEGG R09537; MetaCyc RXN-10756; Rhea 26506, 26507, 26508, 26509; also called FAAH; anandamide amidohydrolase; fatty acid amide hydrolase; oleamide hydrolase
rxn21103 | FAAH | H2O + Oleamide => NH3 + Oleate | EC 3.5.1.99; dG'0 -3.1 +/- 1.5 kcal/mol (dGPredictor); KEGG R09537; MetaCyc RXN-10756; Rhea 26506, 26507, 26508, 26509; also called anandamide amidohydrolase; fatty acid amide hydrolase; fatty acylamide amidohydrolase; oleamide hydrolase; obsolete duplicate of rxn16379
rxn26999 | FAAH | H2O + Anandamide <=> Aminoethanol + Arachidonate | EC 3.5.1.99; dG'0 3.0 +/- 0.6 kcal/mol (openTECR); KEGG R09536; MetaCyc RXN6666-2; Rhea 26136, 26137, 26138, 26139; also called anandamide amidohydrolase; fatty acid amide hydrolase; fatty acylamide amidohydrolase; oleamide hydrolase; obsolete duplicate of rxn16378
rxn16490 | (R)-piperazine-2-carboxamide amidohydrolase | H2O + (R)-Piperazine-2-carboxamide => NH3 + (R)-Piperazine-2-carboxylic acid | EC 3.5.1.100; dG'0 -4.2 +/- 0.6 kcal/mol (eQuilibrator); KEGG R09647; MetaCyc RXN-10759; Rhea 26542, 26543, 26544, 26545
rxn16491 | beta-Alaninamide amidohydrolase | H2O + beta-Alaninamide => NH3 + beta-Alanine | EC 3.5.1.100; dG'0 -4.7 +/- 1.3 kcal/mol (Group contribution); KEGG R09648; MetaCyc RXN-10760; Rhea 26546, 26547, 26548, 26549; also called (R)-amidase; (R)-piperazine-2-carboxamide amidohydrolase; R-amidase; R-stereospecific amidase
rxn21105 | (R)-amidase | H2O + CPD-11633 => NH3 + (R)-Piperazine-2-carboxylic acid | EC 3.5.1.100; dG'0 -4.2 +/- 0.6 kcal/mol (eQuilibrator); MetaCyc RXN-10759; also called (R)-piperazine-2-carboxamide amidohydrolase; R-amidase; R-stereospecific amidase
rxn43373 | unnamed reaction | H2O + (R)-piperazine-2-tert-butylcarboxamide <=> (R)-Piperazine-2-carboxylic acid + tert-butylamine | EC 3.5.1.100; dG'0 -1.2 +/- 0.5 kcal/mol (eQuilibrator); MetaCyc RXN-14174; Rhea 27578, 27579, 27580, 27581
rxn16492 | (S)-piperazine-2-carboxamide amidohydrolase | H2O + (S)-Piperazine-2-carboxamide => NH3 + (S)-Piperazine-2-carboxylic acid | EC 3.5.1.101; dG'0 -4.2 +/- 0.6 kcal/mol (eQuilibrator); KEGG R09649; MetaCyc RXN-13714; Rhea 26550, 26551, 26552, 26553
rxn16493 | L-prolinamide amidohydrolase | H2O + L-Prolinamide <=> NH3 + L-Proline | EC 3.5.1.101; KEGG R09650; MetaCyc RXN-10758; Rhea 26510, 26511, 26512, 26513; also called (S)-piperidine-2-carboxamide amidohydrolase; L-amino acid amidase; L-proline amide hydrolase; LaaA
rxn16524 | (S)-piperidine-2-carboxamide amidohydrolase | H2O + (S)-Piperidine-2-carboxamide => NH3 + L-Pipecolate | EC 3.5.1.101; dG'0 -3.9 +/- 0.7 kcal/mol (eQuilibrator); KEGG R09680
rxn21104 | LaaA | H2O + CPD-11620 => NH3 + L-Pipecolate | EC 3.5.1.101; dG'0 -3.9 +/- 0.7 kcal/mol (eQuilibrator); MetaCyc RXN-10757; also called (S)-piperidine-2-carboxamide amidohydrolase; L-amino acid amidase; L-proline amide hydrolase; S-stereoselective piperazine-2-tert-butylcarboxamide hydrolase
rxn16215 | 2-amino-5-formylamino-6-(5-phospho-D-ribosylamino)pyrimidin-4(3H)-one amidohydrolase | H2O + 2-Amino-5-formylamino-6-(5-phosphoribosylamino)pyrimidin-4(3H)-one <=> Formate + H+ + 2,5-Diamino-6-(5'-phosphoribosylamino)-4-pyrimidineone | EC 3.5.1.102; KEGG R09374; MetaCyc RXN-10056; Rhea 27282, 27283, 27284, 27285; also called 2-amino-5-formylamino-6-ribosylaminopyrimidin-4(3H)-one 5'-monophosphate deformylase; ArfB
rxn16494 | 1-(2-acetamido-2-deoxy-alpha-D-glucopyranosyl)-1D-myo-inositol acetylhydrolase | H2O + 1-O-[2-(Acetylamino)-2-deoxy-alpha-D-glucopyranosyl]-D-myo-Inositol <=> Acetate + H+ + 1-O-(2-Amino-2-deoxy-alpha-D-glucopyranosyl)-1D-myo-inositol | EC 3.5.1.103; KEGG R09651; MetaCyc RXN1G-2; Rhea 26180, 26181, 26182, 26183; also called MshB; N-acetyl-1-D-myo-inositol-2-amino-2-deoxy-alpha-D-glucopyranoside deacetylase
rxn16567 | peptidoglycan-N-acetylglucosamine amidohydrolase | H2O + Peptideglycan(N-acetyl-D-glucosamine) <=> Acetate + Peptidoglycan-D-glucosamine | EC 3.5.1.104; KEGG R09721
rxn21611 | peptidoglycan GlcNAc deacetylase | H2O + Peptidoglycans <=> Acetate + Deacetylated-Peptidoglycan | EC 3.5.1.104; MetaCyc RXN-11290; also called BC1960; HP310; N-acetylglucosamine deacetylase; PG N-deacetylase
rxn19294 | COD | H2O + Chitobiose <=> Acetate + 2-(acetylamino)-4-O-(2-amino-2-deoxy-beta-D-glucopyranosyl)-2-deoxy-beta-D-glucopyranose | EC 3.5.1.105; dG'0 -3.3 +/- 0.6 kcal/mol (eQuilibrator); MetaCyc RXN-11313; Rhea 27469, 27470, 27471, 27472; also called 2-(acetylamino)-4-O-[2-(acetylamino)-2-deoxy-beta-D-glucopyranosyl]-2-deoxy-D-glucopyranose acetylhydrolase; chitin disaccharide deacetylase; chitin oligosaccharide amidohydolase; chitin oligosaccharide deacetylase
rxn19296 | COD | H2O + Chitobiose <=> Acetate + 2-(acetylamino)-4-O-(2-amino-2-deoxy-beta-D-glucopyranosyl)-2-deoxy-beta-D-glucopyranose | EC 3.5.1.105; dG'0 -3.3 +/- 0.6 kcal/mol (eQuilibrator); MetaCyc RXN-11313; Rhea 27469, 27470, 27471, 27472; also called 2-(acetylamino)-4-O-[2-(acetylamino)-2-deoxy-beta-D-glucopyranosyl]-2-deoxy-D-glucopyranose acetylhydrolase; chitin disaccharide deacetylase; chitin oligosaccharide amidohydolase; chitin oligosaccharide deacetylase; obsolete duplicate of rxn19294
rxn40761 | chitooligosaccharide deacetylase | H2O + chitobiose-6-phosphate <=> Acetate + N-monoacetylchitobiose 6'-phosphate | EC 3.5.1.105; dG'0 -2.7 +/- 0.6 kcal/mol (eQuilibrator); MetaCyc RXN0-7001; Rhea 35083, 35084, 35085, 35086
rxn12748 | N-formylmaleamic acid amidohydrolase | H2O + N-Formyl maleamic acid <=> Formate + H+ + Maleamate | EC 3.5.1.106; KEGG R09126; MetaCyc RXN-11318; Rhea 30843, 30844, 30845, 30846; also called N-Formyl maleate deformylase; N-formylmaleamate deformylase; NicD
rxn02523 | maleamate amidohydrolase | NH3 + Maleate <=> H2O + Maleamate | EC 3.5.1.107; KEGG R03540; MetaCyc RXN-646; BiGG MALMDA, PYRZAM; Rhea 27385, 27386, 27387, 27388; also called Maleamic acid deamidase; NicF; Pyrazinamidase
rxn30544 | Pyrazinamidase | H2O + Maleamate <=> NH3 + Maleate | EC 3.5.1.107; KEGG R03540; MetaCyc RXN-646; BiGG MALMDA, PYRZAM; Rhea 27385, 27386, 27387, 27388; also called Maleamic acid deamidase; NicF; maleamate amidohydrolase; obsolete duplicate of rxn02523
rxn03146 | UDP-3-O-[(3R)-3-hydroxymyristoyl]-N-acetylglucosamine amidohydrolase | H2O + UDP-3-O-(beta-hydroxymyristoyl)-N-acetylglucosamine <=> Acetate + UDP-3-O-(beta-hydroxymyristoyl)-D-glucosamine | EC 3.5.1.108; dG'0 -2.1 +/- 0.6 kcal/mol (eQuilibrator); KEGG R04587; MetaCyc UDPACYLGLCNACDEACETYL-RXN; BiGG UHGADA; Rhea 25209, 25210, 25211, 25212; also called LpxC deacetylase; LpxC enzyme; LpxC protein; UDP-(3-O-(R-3-hydroxymyristoyl))-N-acetylglucosamine deacetylase
rxn31098 | UDPACYLGLCNACDEACETYL-RXN | H2O + UDP-3-O-(beta-hydroxymyristoyl)-N-acetylglucosamine <=> Acetate + UDP-3-O-(beta-hydroxymyristoyl)-D-glucosamine | EC 3.5.1.108; dG'0 -2.1 +/- 0.6 kcal/mol (eQuilibrator); KEGG R04587; MetaCyc UDPACYLGLCNACDEACETYL-RXN; BiGG UHGADA; Rhea 25209, 25210, 25211, 25212; also called LpxC deacetylase; LpxC enzyme; LpxC protein; UDP-(3-O-(R-3-hydroxymyristoyl))-N-acetylglucosamine deacetylase; obsolete duplicate of rxn03146
rxn22785 | sphingomyelin deacylase | H2O + Sphingomyelins <=> Sphingosyl-phosphocholine + Fatty-Acids | EC 3.5.1.109; MetaCyc RXN-12339; also called GcSM deacylase; N-acyl-sphingosylphosphorylcholine amidohydrolase; SM deacylase; SM glucosylceramide GCer deacylase; not balanced as written (MI:C:15/H:30/R:-1|CI:1)
rxn22786 | sphingomyelin deacylase | H2O + H+ + Glucosyl-Cermaides <=> D-Glucosylsphingosine + Fatty-Acids | EC 3.5.1.109; MetaCyc RXN-12340; also called GcSM deacylase; N-acyl-sphingosylphosphorylcholine amidohydrolase; SM deacylase; SM glucosylceramide GCer deacylase
rxn41368 | unnamed reaction | H2O + H+ + Glucocerebroside <=> D-Glucosylsphingosine + Fatty-Acids | EC 3.5.1.109; MetaCyc RXN-12340
rxn05064 | carbamate hydro-lyase | 2 H+ + Carbamate => CO2 + NH3 | EC 3.5.1.110, 4.2.1.104; dG'0 3.5 +/- 1.0 kcal/mol (Group contribution); KEGG R07316; MetaCyc RXN0-5222; Rhea 15649, 15650, 15651, 15652; also called cyanase; cyanate C-N-lyase; cyanate aminohydrolase; cyanate hydratase
rxn16795 | (Z)-3-ureidoacrylate peracid amidohydrolase | H2O + H+ + (Z)-3-Ureidoacrylate peracid => CO2 + NH3 + (Z)-3-Peroxyaminoacrylate | EC 3.5.1.110; KEGG R09948; MetaCyc RXN-12894; also called peroxyureidoacrylate/ureidoacrylate amidohydrolase
rxn16826 | Ureidoacrylate amidohydrolase | H2O + Ureidoacrylate => H+ + Carbamate + Aminoacrylate | EC 3.5.1.110; KEGG R09980; MetaCyc RXN0-6451, RXN0-6460; Rhea 31603, 31604, 31605, 31606
rxn40322 | N-acetyl-L-cysteine-S-conjugate amidohydrolase (carboxylate-forming) | H2O + Mercapturic acid <=> Acetate + R-S-Alanine | EC 3.5.1.114; KEGG R10553
rxn41249 | unnamed reaction | H2O + Mercapturic acid <=> Acetate + S-Substituted-L-Cysteines | EC 3.5.1.114; MetaCyc RXN-13684
rxn26582 | RXN1G-186.c | H2O + MSmB <=> H+ + 1-O-(2-Amino-2-deoxy-alpha-D-glucopyranosyl)-1D-myo-inositol + AcCySR | EC 3.5.1.115; MetaCyc RXN1G-186
rxn40367 | mycothiol S-conjugate amidohydrolase (N-acetyl-L-cysteine-S-conjugate-forming) | H2O + Mycothiol S-conjugate <=> H+ + Mercapturic acid + 1-O-(2-Amino-2-deoxy-alpha-D-glucopyranosyl)-1D-myo-inositol | EC 3.5.1.115; KEGG R10617; MetaCyc RXN-14640
rxn00327 | (S)-ureidoglycolate amidohydrolase (decarboxylating) | H2O + 2 H+ + Ureidoglycolate => CO2 + 2 NH3 + Glyoxalate | EC 3.5.1.116, 3.5.3.19; KEGG R00469; MetaCyc UREIDOGLYCOLATE-HYDROLASE-RXN; BiGG DAL3, UGLYCH, UGLYCHr; Rhea 19809, 19810, 19811, 19812; also called Ureidoglycolate amidohydrolase (decarboxylating); Ureidoglycolate hydrolase; ureidoglycolate hydrolase
rxn27427 | ureidoglycolate hydrolase | H2O + 2 H+ + Ureidoglycolate => CO2 + 2 NH3 + Glyoxalate | EC 3.5.1.116, 3.5.3.19; KEGG R00469; MetaCyc UREIDOGLYCOLATE-HYDROLASE-RXN; BiGG DAL3, UGLYCH, UGLYCHr; Rhea 19809, 19810, 19811, 19812; also called (S)-ureidoglycolate amidohydrolase (decarboxylating); Ureidoglycolate amidohydrolase (decarboxylating); obsolete duplicate of rxn00327, rxn27428, rxn30069
rxn27428 | ureidoglycolate hydrolase | H2O + 2 H+ + Ureidoglycolate => CO2 + 2 NH3 + Glyoxalate | EC 3.5.1.116, 3.5.3.19; KEGG R00469; MetaCyc UREIDOGLYCOLATE-HYDROLASE-RXN; BiGG DAL3, UGLYCH, UGLYCHr; Rhea 19809, 19810, 19811, 19812; also called (S)-ureidoglycolate amidohydrolase (decarboxylating); Ureidoglycolate amidohydrolase (decarboxylating); obsolete duplicate of rxn00327, rxn27427, rxn30069
rxn30069 | Ureidoglycolate hydrolase | H2O + 2 H+ + Ureidoglycolate => CO2 + 2 NH3 + Glyoxalate | EC 3.5.1.116, 3.5.3.19; KEGG R00469; MetaCyc UREIDOGLYCOLATE-HYDROLASE-RXN; BiGG DAL3, UGLYCH, UGLYCHr; Rhea 19809, 19810, 19811, 19812; also called (S)-ureidoglycolate amidohydrolase (decarboxylating); Ureidoglycolate amidohydrolase (decarboxylating); obsolete duplicate of rxn00327, rxn27427, rxn27428
rxn23884 | RXN-3963.c | H2O + 6-aminohexanoate oligomer <=> N-(6-Aminohexanoyl)-6-aminohexanoate | EC 3.5.1.117, 3.5.1.46; MetaCyc RXN-3963; not balanced as written (MI:C:-12/H:-21/N:-1/O:-3/R:-1|CI:1)
rxn43215 | unnamed reaction | H2O + S-(hercyn-2-yl)-gamma-L-glutamyl-L-cysteine S-oxide <=> L-Glutamate + S-(hercyn-2-yl)-L-cysteine S-oxide | EC 3.5.1.118; MetaCyc RXN-14429; Rhea 42684, 42685, 42686, 42687
rxn45186 | unnamed reaction | H2O + Pup-C-terminal-L-glutamine <=> NH3 + alpha-Aminoadipate carrier protein LysW | EC 3.5.1.119; MetaCyc RXN-16706
rxn47146 | unnamed reaction | H2O + N-terminal-asparagine <=> NH3 + Proteins-With-N-Terminal-Asp | EC 3.5.1.121; MetaCyc RXN-17849
rxn42650 | unnamed reaction | H2O + L-Glutaminyl-Peptides <=> NH3 + L-Glutamyl-Peptides | EC 3.5.1.122; MetaCyc RXN-17879
rxn42760 | unnamed reaction | H2O + N-glutamylanilide diol <=> L-Glutamate + 1-aminocyclohexa-3,5-diene-1,2-diol | EC 3.5.1.123; dG'0 -3.9 +/- 0.7 kcal/mol (eQuilibrator); MetaCyc RXN-15250
rxn43209 | unnamed reaction | H2O + Protein-Arginine-Aminocarbinol <=> H+ + D-Lactate + Protein-L-Arginines | EC 3.5.1.124; MetaCyc RXN-17630
rxn41644 | unnamed reaction | H2O + (+)-7-iso-JA-L-Ile <=> L-Isoleucine + (+)-7-Isojasmonic acid | EC 3.5.1.127; MetaCyc RXN-18484; Rhea 52032, 52033, 52034, 52035
rxn42246 | unnamed reaction | H2O + N-(4-oxoglutaryl)-L-cysteinylglycine <=> 2-Oxoglutarate + Cys-Gly | EC 3.5.1.128; dG'0 -1.4 +/- 0.7 kcal/mol (eQuilibrator); MetaCyc RXN-18696; Rhea 54532, 54533, 54534, 54535